Relations of Homo sapiens ZNF165 in Comparative Toxicogenomics Database, through Pathway Commons
Pathway Commons computed the links between genes from records about chemicals. Many just mean that two genes share a chemical or a treatment in the cited papers.

ZNF165 has its expression controlled by NOG [PMID 27188386].
ZNF165 has its state changed by AQP7 [PMID 11972053, 32406909]; AQP9 [PMID 11972053, 19341753, 32406909]; AS3MT [PMID 28537708, 32406909]; CTSL [PMID 23968587, 32406909]; GSTO1 [PMID 16930657, 32406909]; PNP [PMID 12928150, 19248796, 32406909]; SLCO1B1 [PMID 16479312, 32406909].
ZNF165 is affected by 17beta-estradiol [PMID 20106945]; BKM120 [PMID 36139627]; L-ascorbic acid [PMID 17639512]; Lactic Acid [PMID 30851411]; N(alpha)-methyl-L-tryptophan [PMID 31054353]; N-nitrosodiethylamine [PMID 21527772]; S-(1,2-dichlorovinyl)-L-cysteine [PMID 35811015]; all-trans-retinoic acid [PMID 21934132]; arsenite(3-) [PMID 32406909]; benzo[a]pyrene [PMID 20064835, 21632981, 26238291]; bortezomib [PMID 20977926]; cadmium atom [PMID 31738976]; cadmium dichloride [PMID 18560533]; calcitriol [PMID 21592394]; copper(II) sulfate [PMID 19549813]; crocidolite asbestos [PMID 18687144, 25351596]; cyclosporin A [PMID 20106945, 25562108, 27989131]; dorsomorphin [PMID 27188386]; entinostat [PMID 26272509, 27188386]; geraniol [PMID 27683099]; isotretinoin [PMID 20436886]; leflunomide [PMID 28988120]; menadione [PMID 20044591]; methyl methanesulfonate [PMID 23649840]; methylmercury chloride [PMID 28001369].
ZNF165 is affected by panobinostat [PMID 26272509, 27188386]; paraquat [PMID 35182771]; quercetin [PMID 17639512, 21632981]; silicon dioxide [PMID 25351596, 25895662]; sodium arsenite [PMID 34032870]; sodium dodecyl sulfate [PMID 31734321]; sotorasib [PMID 36139627]; succimer [PMID 26378955]; sulindac [PMID 11093808]; testosterone [PMID 21592394]; trametinib [PMID 36139627]; trichostatin A [PMID 24935251, 26272509, 27188386]; tunicamycin [PMID 29453283]; valproic acid [PMID 23179753, 24383497, 25979313, 26272509, 27188386, 29154799].
ZNF165 is in a complex with G3BP1.